Regulator: Nucleosome_H2A.Z.2 variant
Type: complex
Organism: Homo sapiens
Identifier: SIGNOR-C323
Members: H2BC11, H4C1, H3C1, H2AZ2

Targets:
1. Nucleosome_H2A.Z.2 variant (complex) up-regulates Chromatine_condensation (phenotype) (indirect). PMID 24311584
2. Nucleosome_H2A.Z.2 variant (complex) down-regulates Transcritpional_activation (phenotype) (indirect). PMID 15623580